Phospholipid metabolism in Escherichia coli O6:K15:H31 (strain 536 / UPEC)

Class: Lipid metabolism

Member: Phosphate acyltransferase, gene plsX (ECP_1082), UniProt Q0TIY4, EC 2.3.1.274
  a fatty acyl-[ACP] + phosphate = an acyl phosphate + holo-[ACP] [RHEA:42292]
  Location: Cytoplasm
  Function: Catalyzes the reversible formation of acyl-phosphate (acyl-PO(4)) from acyl-[acyl-carrier-protein] (acyl-ACP). This enzyme utilizes acyl-ACP as fatty acyl donor, but not acyl-CoA.
  Evidence for the pathway: by sequence model
Member: Glycerol-3-phosphate acyltransferase, gene plsY (ECP_3149), UniProt Q0TD47, EC 2.3.1.15, 2.3.1.n5
  sn-glycerol 3-phosphate + an acyl-CoA = a 1-acyl-sn-glycero-3-phosphate + CoA [RHEA:15325]
  a fatty acyl-[ACP] + sn-glycerol 3-phosphate = a 1-acyl-sn-glycero-3-phosphate + holo-[ACP] [RHEA:42300]
  Location: Cell inner membrane; Multi-pass membrane protein
  Evidence for the pathway: by sequence model
